Organism: Clostridium perfringens (strain ATCC 13124 / DSM 756 / JCM 1290 / NCIMB 6125 / NCTC 8237 / Type A)

Member: Glycerol-3-phosphate dehydrogenase [NAD(P)+], gene gpsA (CPF_2007), UniProt Q0TPK0, EC 1.1.1.94
  dihydroxyacetone phosphate + NADH + H(+) => sn-glycerol 3-phosphate + NAD(+) [RHEA:11092]
  dihydroxyacetone phosphate + NADPH + H(+) => sn-glycerol 3-phosphate + NADP(+) [RHEA:11096]
  Location: Cytoplasm
  Evidence for the pathway: by sequence model

Pathway: glycerophospholipid metabolism (membrane lipid metabolism) in Clostridium perfringens (strain ATCC 13124 / DSM 756 / JCM 1290 / NCIMB 6125 / NCTC 8237 / Type A).
